# ArgR regulon

Organism: Streptococcus suis 05ZYH33
Source: RegPrecise 3
Regulator type: Transcription factor
Regulation mode: repressor, activator
Size: 14 genes in 6 operons
Method: comparative genomics reconstruction; positions are relative to the first gene's start codon

Regulated operons:
- artP. Sites: AGTGAATAAAAATAATAT at -156 (score 5); AATGTATAAAAATGAATT at -128 (score 5). Genes: artP (SSU05_1017): Arginine ABC transporter, substrate-binding protein.
- argS. Site: AATGTATATTTATAGAAA at -93 (score 4.6). Genes: argS (SSU05_2126): Arginyl-tRNA synthetase (EC 6.1.1.19).
- argG-argH. Site: AAAGTATAAATATACACT at -39 (score 5.7). Genes: argG (SSU05_2017): Argininosuccinate synthase (EC 6.3.4.5); argH (SSU05_2016): Argininosuccinate lyase (EC 4.3.2.1).
- artQ-artQ-artM. Site: ATTGCATAAATATTCAAA at -61 (score 5.1). Genes: artQ (SSU05_0494): Arginine ABC transporter, permease protein; artQ (SSU05_0495): Arginine ABC transporter, permease protein; artM (SSU05_0496): Arginine ABC transporter, ATP-binding protein.
- argR1. Site: TTTCTATAAATATACATT at -28 (score 5.3). Genes: argR1 (SSU05_2125): Arginine metabolism transcriptional regulator ArgR, ArgR family.
- arcA-yaaT-arcB-arcC-arcD-arcT. Site: AAAAAATAAAAATTCATA at -174 (score 4.7). Genes: arcA (SSU05_0624): Arginine deiminase (EC 3.5.3.6); yaaT (SSU05_0625): Acetyltransferase (EC 2.3.1.-); arcB (SSU05_0626): Ornithine carbamoyltransferase (EC 2.1.3.3); arcC (SSU05_0627): Carbamate kinase (EC 2.7.2.2); arcD (SSU05_0628): Arginine/ornithine antiporter; arcT (SSU05_0629): acetylornithine deacetylase/Succinyl-diaminopimelate desuccinylase.

Biological process: Arginine biosynthesis; Arginine degradation
Effector: Arginine
Regulator family: ArgR
Regulator locus tag: SSU05_0631, SSU05_2125, SSU05_1652
Regulog: ArgR - Streptococcaceae
